Voxilaprevir (USAN/INN)
KEGG drug D10899

[Properties]
Formula: C40H52F4N6O9S
Exact mass: 868.3453
Mol weight: 868.94

[Efficacy]
Antiviral, Protease inhibitor

[Targets]
HCV NS3/4A protease

[Pathways of the targets]
Viral genome structure (ko03230)
Viral replication (ko03240)
Hepatitis C (ko05160)

[Class]
Antiviral
DG03198  Anti-HCV agent
DG02001  HCV NS3/4A protease inhibitor

[Classification]
Drug groups > Antiviral > DG03198  Anti-HCV agent > DG02001  HCV NS3/4A protease inhibitor
Antimicrobials > Antivirals > Polyprotein cleavage inhibitor > HCV NS3/4A inhibitor

[Comment]
Treatment of hepatitis C viral infection
Product (mixture): D10900<US>

[Cross-references]
CAS: 1535212-07-7
PubChem: 340650303
PDB-CCD: L9P[PDBj]
